Reaction: Periplasmic lipopolysaccharide group O:2 with a very long O antigen polysaccharide [side 1] = Periplasmic lipopolysaccharide group O:2 with a very long O antigen polysaccharide [side 2]
Mass and charge balanced. Transport between compartments.

The same reaction in each source database:
- BiGG: Periplasmic lipopolysaccharide group O:2 with a very long O antigen polysaccharide [model boundary] = Periplasmic lipopolysaccharide group O:2 with a very long O antigen polysaccharide [extracellular]
- BiGG: Periplasmic lipopolysaccharide group O:2 with a very long O antigen polysaccharide [extracellular] = Periplasmic lipopolysaccharide group O:2 with a very long O antigen polysaccharide [periplasm]

Names: Lipopolysaccharide with a very long O-antigenconsisting of 15 repeat unitsgroup O:2 export; Lipopolysaccharide with very long O-antigen consisting of 100 repeat units group O:2 lpt translocase via ATP binding cassette

Source identifiers: BiGG EX_LPS2_VL_e, BiGG LPS2TVL
MetaNetX MNXR156493
